Reaction: Pyruvate + 2,6-Dichloroindophenol <-> CO2 + Acetaldehyde + Reduced 2,6-dichlorophenolindophenol (SABIO-RK)

Corynebacterium glutamicum: pyruvate dehydrogenase (acetyl-transferring) (EC 1.2.4.1).
  Pyruvate + 2,6-Dichloroindophenol => Reduced 2,6-dichlorophenolindophenol + Acetaldehyde + CO2; rate law Michaelis-Menten; recombinant; pH 7.5; concentration(Thiamine diphosphate) 0.0002 M, concentration(Pyruvate) 0 to 0.002 M, concentration(Mg2+) 0.001 M, Km(Pyruvate) 6.6e-05 ± 6e-05 M, concentration(2,6-Dichloroindophenol) 0.00023 M